# Respiratory chain complex I (incomplete intermediate ND1, ND2, ND3, CIA30 assembly), mitochondrial

Organism: Homo sapiens
Source: CORUM
Cell line: HEK-293T cells; human primary fibroblasts
Purification: coimmunoprecipitation
Reference: PMID 17557076

Complex I is the first multiprotein complex of the OXPHOS system and participates in the formation of a proton gradient across the inner mitochondrial membrane coupled to transfer of electrons from NADH to ubiquinone.

Subunits (4):
- MT-ND1 (mitochondrially encoded NADH dehydrogenase 1): NADH-ubiquinone oxidoreductase chain 1
- MT-ND2 (mitochondrially encoded NADH dehydrogenase 2): NADH-ubiquinone oxidoreductase chain 2
- MT-ND3 (mitochondrially encoded NADH dehydrogenase 3): NADH-ubiquinone oxidoreductase chain 3
- NDUFAF1 (NADH:ubiquinone oxidoreductase complex assembly factor 1): Complex I intermediate-associated protein 30, mitochondrial

Synonyms: NADH:ubiquinone oxidoreductase (EC 1.6.5.3) incomplete intermediate
Functions: mitochondrial inner membrane; oxidative phosphorylation; aerobic respiration; respiratory electron transport chain; protein-containing complex assembly; proton transmembrane transport
